medicarpin conjugates interconversion

Organisms with evidence: Cicer arietinum
Source: PlantCyc 17.0

Reaction steps:
1. UDP-α-D-glucose + (-)-medicarpin => H+ + (-)-medicarpin-3-O-glucoside + UDP (EC 2.4.1.170; RXN-4201)
   enzyme: isoflavone-7-O-glucosyltransferase [Cicer arietinum], gene not recorded
   follows step 4
2. (-)-medicarpin-3-O-glucoside + malonyl-CoA => (-)-medicarpin-3-O-glucoside-6''-malonate + coenzyme A (EC 2.3.1.115; RXN-4204)
   enzyme: isoflavone-7-O-glucoside-6''-O-malonyltransferase [Cicer arietinum], gene not recorded
   follows step 3
3. (-)-medicarpin-3-O-glucoside-6''-malonate + H2O => H+ + malonate + (-)-medicarpin-3-O-glucoside (RXN-4206)
   enzyme: isoflavone-7-O-glucoside-6''-O-malonate malonylesterase [Cicer arietinum], gene not recorded; activated by (S)-malate, citrate, D-isocitrate, succinate; inhibited by Hg2+, p-hydroxymercuribenzoate
4. (-)-medicarpin-3-O-glucoside + H2O => (-)-medicarpin + D-glucopyranose (RXN-4207)
   enzyme: isoflavone-7-O-glucoside β-glucosidase [Cicer arietinum], gene not recorded; inhibited by Hg2+
   enzyme: isoflavone-7-O-glucoside β-glucosidase [Glycine max], gene not recorded; inhibited by Hg2+
   follows step 1

Identifier: PWY-2561
Pathway class: Isoflavonoid Phytoalexin Biosynthesis; Isoflavonoid Biosynthesis; Metabolite Interconversion
Linked pathways: (-)-medicarpin -> (-)-medicarpin biosynthesis
Expected taxonomic range: Fabaceae
References: PMID 11413204

Summary:
The legume-specific pterocarpans medicarpin and maackiain have been originally thought not to be converted into malonylglucosides but to exist exclusively as de novo formed aglycones. However, medicarpin- (MeGM) and maackiain 3-O-glucoside-6''-O-malonate (MaGM) have been isolated as constitutive metabolites of chickpea cell cultures and are also found in chickpea plants but only after elicitation. In addition, trifolirhizin (maackiain-3-O-glucoside), maackiain- and and medicarpin malonyl glucosides together with afrormosin malonyl glucoside have been established as constitutive compounds in red clover [PMID 11413204] and alfalfa, respectively. Upon elicitation not only the aglycones medicarpin and maackiain increased in cell cultures of chickpea but a delayed and significant higher amount of their conjugates also occurred. The accumulation of maackiain and medicarpin conjugates was especially noticeable when a first burst in aglycone accumulation has passed. The pterocarpan malonyl glucosides are found predominantly in vacuoles whereas the de novo cytoplasmatic synthesized aglycones (medicarpin, maackiain) are often excreted. This has been discussed as a metabolic channeling preventing aglycone conjugation and reflecting a tight regulation of pools spatially separated in cytoplasm (pterocarpan aglycones) and vacuoles (pterocarpan conjugates). All enzymes necessary to catalyze the conversion of the aglycones to the conjugated metabolites exist and function in chickpea, and their activities upon elicitation have been measured. The enzymes catalyzing the formation of the pterocarpan malonylglucosides were highly induced at lower elicitor level. Increasing elicitation caused a strong repression of those enzymes but increased the activities of the enzymes involved in the catabolism of the malonylglucosides towards the aglycones [PMID 11413204]. Experiments with the phenylalanine-ammonia-lyase (PAL) specific inhibitor AOPP (α-amino-β-phenylpropionic acid) under elicitor conditions resulted in the channeling of formononetin released from the corresponding malonylglucosides into the biosynthetic route of medicarpin/maackiain formation underlining the regulatory importance of this pathway. The isoflavone conjugate cycle is discussed as an anapleurotic sequence for legumes, when a high demand for phytoalexin formation exists and the de novo biosynthesis is delayed because of insufficient amounts of early precursors. It has also been argued that the conjugation prevents the excessive formation of medicarpin in alfalfa, which inhibits nodulation through its phytotoxity to Rhizobium species. Research in leguminous plants has revealed the existence of the conjugate interconversion for many intermediates involved in the biosynthesis of phytoalexins. Glucosides and/or malonylglucosides of isoflavones (daidzein, genistein, biochanin A, formononetin), isoflavanones (cicerin, homoferreirin) and pterocarpans (medicarpin, maackiain) have been isolated along with other conjugates of phenolic secondary metabolites indicating that the pathway in general may function as an metabolic puffer system.
